MNXR150996: protein arginine phosphatase

Reaction: Protein-L-arginine (MNXM146517) + phosphate (MNXM9) = N(omega)-phospho-L-arginine residue (MNXM728698) + H2O (WATER)
Not balanced or not checked.
Compounds:
- Protein-L-arginine (MNXM146517; keggC:C00613), C7H13N5O2*2, charge 0, SMILES [*]NC(=O)[C@H](CCCNC(=N)N)NC([*])=O
- phosphate (MNXM9; chebi:43474), HO4P, charge -2, SMILES [H]OP(=O)([O-])[O-]
- N(omega)-phospho-L-arginine residue (MNXM728698; chebi:83226), C6H12N4O4P*2, charge -1, SMILES [*]N[C@@H](CCCNC(=[NH2+])NP(=O)([O-])[O-])C([*])=O
- H2O (WATER; mnx:WATER), H2O, charge 0, SMILES [H]O[H]
EC numbers: 3.9.1.2 (protein arginine phosphatase)

The same reaction in each source database:
- MetaCyc RXN8J2-139: a [protein]-Nomega-phospho-L-arginine + H2O => a [protein]-L-arginine + phosphate
